Pathway figure: Localization of the key Plasmodium cyclic nucleotide signalling components in a merozoite prior to egress
Paper: Cyclic nucleotide signalling in malaria parasites. David A. Baker, et al. Open Biol. 2017 Dec;7(12):170213. PMC5746546, F2

Caption: Localization of the key Plasmodium cyclic nucleotide signalling components in a merozoite prior to egress. A schematic showing the key cyclic nucleotide signalling players in a merozoite within a P. falciparum blood stage schizont. Some of the depicted cellular locations of pathway components are speculative (such as PDEα, PDEβ and GCα). Evidence suggests that a subpopulation of PKG is localized in the ER membrane, but the means of attachment is unknown. A rhoptry localization is depicted for ACβ based on data obtained from Toxoplasma gondii, where the location of the ACβ orthologue in the rhoptries is known to be dependent on the presence of ARO []. PKA is depicted as being rhoptry localized based on P. falciparum epitope tagging studies []. Also speculative is the existence of an (as yet) unidentified IP3-gated calcium channel (IP3R) for which there is pharmacological evidence.
